Koduru2022 - Lactobacillus fermentum ATCC 14931 (BioModels MODEL2210190004): Starch and sucrose metabolism
Organism: Limosilactobacillus fermentum ATCC 14931
21 reactions and 7 genes.

1. exo alpha-glucosidase, EC 3.2.1.20
   H2O + Maltose -> 2 D-Glucose  (extracellular)
   Genes: COBRAProtein329

2. trehalose-6-phosphate hydrolase, EC 3.2.1.93
   H2O + alpha,alpha'-Trehalose 6-phosphate -> D-Glucose 6-phosphate + D-Glucose  (cytoplasm)
   Genes: COBRAProtein329

3. maltose phosphorylase, EC 2.4.1.8
   Maltose + Phosphate <-> beta-D-Glucose 1-phosphate + D-Glucose  (cytoplasm)
   Genes: COBRAProtein326

4. Sucrose:1,6-alpha-D-glucan 6-alpha-D-glucosyltransferase, EC 2.4.1.5
   D-Glucose + Sucrose <-> dextran + D-Fructose  (cytoplasm)
   Genes: COBRAProtein557

5. RXN0-5395
   H2O + 3-B-D-glycosylglucose <-> 2 D-Glucose  (cytoplasm)
   Genes: COBRAProtein587 or COBRAProtein587 or COBRAProtein578 or COBRAProtein587 or COBRAProtein587

6. exo alfa-1,4-glucosidase or trehalase, EC 3.2.1.28
   H2O + Trehalose -> 2 D-Glucose  (extracellular)
   Genes: COBRAProtein329

7. invertase, cytoplasmic, EC 3.2.1.26
   H2O + Raffinose -> D-Fructose + Melibiose  (cytoplasm)
   Genes: COBRAProtein207

8. 1,4-alpha-D-Glucan glucanohydrolase, EC 3.2.1.1
   H2O + Starch -> D-Glucose + Starch, structure 2 (1,6-{2[1,4-Glc], [1,4-Glc]})  (cytoplasm)
   Genes: COBRAProtein327

9. oligo-1,6-glucosidase, EC 3.2.1.10
   H2O + Starch, structure 2 (1,6-{2[1,4-Glc], [1,4-Glc]}) -> D-Glucose + Maltose  (cytoplasm)
   Genes: COBRAProtein327 or COBRAProtein329

10. alpha-glucosidase, EC 3.2.1.20
   H2O + Maltose -> 2 D-Glucose  (cytoplasm)
   Genes: COBRAProtein327

11. beta-fructofuranosidase(Kestose), EC 3.2.1.26
   H2O + Kestose 6 phosphate -> D-Fructose + Sucrose 6-phosphate  (cytoplasm)
   Genes: COBRAProtein207

12. beta-fructofuranosidase, EC 3.2.1.26
   H2O + Sucrose 6-phosphate -> D-Fructose + D-Glucose 6-phosphate  (cytoplasm)
   Genes: COBRAProtein207

13. N,N'-diacetylchitobiose synthase
   H2O + chtn -> chtbs  (cytoplasm)
   Genes: COBRAProtein587 or COBRAProtein587 or COBRAProtein578 or COBRAProtein587 or COBRAProtein587

14. levan hydrolase
   H2O + levan -> D-Fructose + Sucrose  (cytoplasm)
   Genes: COBRAProtein587 or COBRAProtein587 or COBRAProtein578 or COBRAProtein587 or COBRAProtein587

15. sucrase, EC 3.2.1.48
   H2O + Sucrose -> D-Fructose + D-Glucose  (cytoplasm)
   Genes: COBRAProtein207

16. Sucrose hydrolyzing enzyme, EC 2.4.1.10, 2.4.1.4, 2.4.1.9
   H2O + Sucrose -> D-Fructose + D-Glucose  (cytoplasm)
   Genes: COBRAProtein207

17. Sucrose glucosylmutase
   Sucrose <-> CPD-230  (cytoplasm)
   Genes: COBRAProtein327 or COBRAProtein329

18. O16G1lu
   H2O + glygn4 -> D-Glucose + glygn5  (cytoplasm)
   Genes: COBRAProtein327 or COBRAProtein329

19. GLCNMLTHYD
   H2O + strch1 -> D-Glucose + Maltose  (cytoplasm)
   Genes: COBRAProtein327

20. cyclodextrinase
   H2O + cyclodextrins -> maltodextrins  (cytoplasm)
   Genes: COBRAProtein327 or COBRAProtein329

21. maltodextrinase
   H2O + maltodextrins -> D-Glucose + Maltose  (cytoplasm)
   Genes: COBRAProtein587 or COBRAProtein587 or COBRAProtein578 or COBRAProtein587 or COBRAProtein587